Relations of Homo sapiens AAK1 in HumanCyc, through Pathway Commons
Pathway Commons derived these pairs by rule from the database's reactions. Any PMIDs belong to those reactions, and may not test the pair.

AAK1 catalyses a step that follows the step catalysed by OGA [PMID 11788610].